Compound: 3,6-Anhydro-alpha-L-galactopyranose
KEGG compound C20902

Properties
Formula: C6H10O5
Exact mass: 162.0528
Mol weight: 162.14

Reactions
3,6-Anhydro-alpha-L-galactopyranose + NAD+ + H2O <=> 3,6-Anhydro-L-galactonate + NADH + H+ (R10861, EC 1.2.1.92)
3,6-Anhydro-alpha-L-galactopyranose + NADP+ + H2O <=> 3,6-Anhydro-L-galactonate + NADPH + H+ (R10862, EC 1.2.1.92)

Pathways
Pentose and glucuronate interconversions (map00040)
Microbial metabolism in diverse environments (map01120)

Cross-references
PubChem: 254741365
PDB-CCD: AAL[PDBj]
